Text mining of the figure suggests these Homo sapiens genes: NFKB1, CASP4, CASP12, TNFRSF10B, CASP3, ICAM1, CASP1, CASP10, CASP2, CASP14, CASP5, TNFSF10, CASP9, CASP8, NOX4, CASP7, CASP6

Caption: Proposed model of TRAIL signaling pathway responsible for ICAM-1 expression
Paper: TRAIL promotes caspase-dependent pro-inflammatory responses via PKCδ activation by vascular smooth muscle cells. S Song, et al. Cell Death Dis. 2011 Nov;2(11):e223. PMC3223690, F4
Pathway figure: Proposed model of TRAIL signaling pathway responsible for ICAM-1 expression
